Pathway figure: Signaling pathway proposed in this study
Paper: TUFT1 promotes metastasis and chemoresistance in triple negative breast cancer through the TUFT1/Rab5/Rac1 pathway. Weiguang Liu, et al. Cancer Cell Int. 2019;19:242. PMC6757435, F9
Possible Homo sapiens genes, matched automatically to the figure's text: TIAM1, RAC1, TUFT1, XIAP

Caption: The signaling pathway proposed in this study
